Pathway: pyruvate fermentation to lactate
Organism: Cutibacterium acnes (strain DSM 16379 / KPA171202) (Propionibacterium acnes)

Class: Fermentation

Sub-pathway: (S)-lactate from pyruvate
Step 1 of 1: L-lactate dehydrogenase, gene ldh (PPA0887), UniProt Q6A9C3, EC 1.1.1.27
  (S)-lactate + NAD(+) = pyruvate + NADH + H(+) [RHEA:23444]
  Regulation: Allosterically activated by fructose 1,6-bisphosphate (FBP).
  Location: Cytoplasm
  Function: Catalyzes the conversion of lactate to pyruvate.
  Evidence for the pathway: by sequence model
